Pathophysiological roles of DUX4 in FSHD1
Organism: Homo sapiens. WikiPathways WP5342.
Classified as: regulatory pathway; facioscapulohumeral muscular dystrophy; disease pathway

The transcription factor DUX4 is normally expressed during the 4-cell stage, activating various pathways leading to cleavage. This pathway shows how the abberrant expression of DUX4 in post-embryonic stages leads to several disturbations in skeletal muscle fibers, leading to adverse outcomes such as inflammation, apoptosis, and other processes contributing to facioscapulohumeral muscular dystrophy (FSHD). Low D4Z4 subunit methylation, which is caused either by low amount of D4Z4 subunits combined with a permissive 4q haplotype, or a mutation in genes involved with D4Z4 methylation, results in the expression of DUX4.

How the pathway is wired (the order is not curated; it follows the arrows of the diagram):
1. ADRB2 stimulates cAMP (The β2 Adrenergic Receptor stimulates Adenylyl cyclase to transfrom ATP into cAMP.; PMID 33712050)
2. cAMP -| [p38 MAPK pathway] (Mechanism unknown; PMID 33712050)
3. [p38 MAPK pathway] stimulates Unknown (Most likely a PKA-independent mechanism involved; PMID 33712050)
4. Unknown -| DUX4 [nucleus]
5. DUX4 [nucleus] -| PAX7 [nucleus]
6. DUX4 [nucleus] stimulates RET [nucleus]
7. DUX4 [nucleus] -| MYF5 [nucleus]
8. DUX4 [nucleus] -| (MYOD1, MYOG)
9. DUX4 [nucleus] stimulates [Wnt signaling] [nucleus]
10. DUX4 [nucleus] is linked to [Wnt signaling] [nucleus]
11. DUX4 [nucleus] stimulates (MAFbx (FBXO32), MURF1 (TRIM63))
12. DUX4 [nucleus] stimulates MYC [nucleus]
13. DUX4 [nucleus] stimulates [TNF-A pathway] [nucleus]
14. DUX4 [nucleus] stimulates dsRNA accumulation [nucleus]
15. DUX4 [nucleus] stimulates [JNK pathway] [nucleus] (this step stimulates [BMP pathway] [nucleus])
16. DUX4 [nucleus] -| UPF1 [nucleus]
17. DUX4 [nucleus] -| PGC1A (PPARGC1A) [nucleus] (PMID 31979100)
18. PAX7 [nucleus] stimulates Myogenesis [nucleus]
19. PAX7 [nucleus] -| DUX4 [nucleus]
20. RET [nucleus] stimulates Myogenesis [nucleus]
21. MYF5 [nucleus] stimulates Myogenesis [nucleus]
22. (MYOD1, MYOG) stimulates Myogenesis [nucleus]
23. [Wnt signaling] [nucleus] stimulates MYC [nucleus]
24. MYC [nucleus] stimulates Apoptosis [nucleus]
25. (MAFbx (FBXO32), MURF1 (TRIM63)) -| MYOD1 [nucleus] (PMID 22053214)
26. (MAFbx (FBXO32), MURF1 (TRIM63)) stimulates Protein degradation [nucleus]
27. [TNF-A pathway] [nucleus] => Oxidative stress [nucleus]
28. Oxidative stress [nucleus] stimulates [P53 pathway] [nucleus]
29. Oxidative stress [nucleus] stimulates Apoptosis [nucleus]
30. [P53 pathway] [nucleus] stimulates Apoptosis [nucleus]
31. dsRNA accumulation [nucleus] -| NMD [nucleus]
32. dsRNA accumulation [nucleus] stimulates Apoptosis [nucleus]
33. NMD [nucleus] -| DUX4 [nucleus] (NMD targets the DUX4 transcript; PMID 31979100)
34. [JNK pathway] [nucleus] stimulates Oxidative stress [nucleus]
35. UPF1 [nucleus] stimulates NMD [nucleus]
36. PGC1A (PPARGC1A) [nucleus] -| Oxidative stress [nucleus]
37. PGC1A (PPARGC1A) [nucleus] stimulates VEGFA [nucleus] (Mechanism independent of HIF pathway; PMID 18288196)
38. VEGFA [nucleus] stimulates Angiogenesis [nucleus] (PMID 18288196)
39. Permissive 4q haplotype <10 D4Z4 subunits -| D4Z4 methylation [nucleus] (Few D4Z4 repeats lead to chromatin relaxation and missing methylation, which leads to transcription; however, there is evidence against clear cutoff at 10 D4Z4 repeats; PMID 31979100, 22053214)
40. DNA [nucleus] drives transcription or translation of DUX4 [nucleus]
41. H3.X (H3Y2) [nucleus] stimulates DUX4 [nucleus]
42. H3.Y (H3Y1) [nucleus] stimulates DUX4 [nucleus]
43. E2 binds ESR2
44. ESR2 -| DUX4 [nucleus] (Estrogen Receptor-β inhibits DUX4 activity by transporting it to the cytoplasm.; PMID 33712050)
45. P300 (EP300) [nucleus] stimulates DUX4 [nucleus]
46. [BMP pathway] [nucleus] stimulates CDKN1A [nucleus]
47. CDKN1A [nucleus] stimulates [P53 pathway] [nucleus]

Members (18): MYOD1, PPARGC1A, PAX7, ADRB2, H3Y1, MYC, DUX4, CDKN1A, EP300, MYOG, ESR2, FBXO32, TRIM63, UPF1, RET, VEGFA, MYF5, H3Y2

Compounds: cAMP, E2

Linked pathways: p38 MAPK pathway; BMP pathway; Wnt signaling; P53 pathway; TNF-A pathway; JNK pathway
Diagram labels: Cell; Legend; Nucleus; Protein; Pathways; Cellular process; Stimulation; Transcription; Inhibition
Literature for components:
- PAX7: PMID 28935672
- H3.Y (H3Y1): PMID 31722199
- [Wnt signaling]: PMID 25551153, 23821646
- CDKN1A: PMID 24589735
- P300 (EP300): PMID 31189728
- [TNF-A pathway]: PMID 25551153
- ESR2: PMID 28263188, 29655530
- UPF1: PMID 22622014, 26138914
- H3.X (H3Y2): PMID 31722199
References:
- Kenji Rowel Q. Lim et al. (2020) DUX4 Signalling in the Pathogenesis of Facioscapulohumeral Muscular Dystrophy . PMID 31979100
- Resnick, R et al. (2019) DUX4-Induced Histone Variants H3.X and H3.Y Mark DUX4 Target Genes for Expression https://pubmed.ncbi.nlm.nih.gov/31722199/. PMID 31722199
- Lagirand-Cantaloube J et al. (2009) Inhibition of atrogin-1/MAFbx mediated MyoD proteolysis prevents skeletal muscle atrophy in vivo. PLoS One. PMID 19319192
- Mul K et al. (2018) Lifetime endogenous estrogen exposure and disease severity in female patients with facioscapulohumeral muscular dystrophy. Neuromuscul Disord. PMID 29655530
- Vanderplanck C et al. (2011) The FSHD atrophic myotube phenotype is caused by DUX4 expression. PLoS One. PMID 22053214
- Xu, H. et al. (2014) Dux4 induces cell cycle arrest at G1 phase through upregulation of p21 expression https://doi.org/10.1016/j.bbrc.2014.02.105. PMID 24589735
- Bosnakovski D et al. (2017) The DUX4 homeodomains mediate inhibition of myogenesis and are functionally exchangeable with the Pax7 homeodomain. J Cell Sci. PMID 28935672
- Oliva, J. et al. (2019) Clinically Advanced p38 Inhibitors Suppress DUX4 Expression in Cellular and Animal Models of Facioscapulohumeral Muscular Dystrophy 10.1124/jpet.119.259663. PMID 31189728
- Fiorini F et al. (2015) Human Upf1 is a highly processive RNA helicase and translocase with RNP remodelling activities. Nat Commun. PMID 26138914
- Teresa Schätzl et al. (2021) Facioscapulohumeral muscular dystrophy: genetics, gene activation and downstream signalling with regard to recent therapeutic approaches: an update . PMID 33712050
- Bosnakovski, D. et al. (2018) Low level DUX4 expression disrupts myogenesis through deregulation of myogenic gene expression Nature.
- Zoltan Arany et al. (2008) HIF-independent regulation of VEGF and angiogenesis by the transcriptional coactivator PGC-1alpha . PMID 18288196
- Bosnakovski, D. et al. (2018) Low level DUX4 expression disrupts myogenesis through deregulation of myogenic gene expression. Sci Rep.
- Banerji CR et al. (2015) β-Catenin is central to DUX4-driven network rewiring in facioscapulohumeral muscular dystrophy. J R Soc Interface. PMID 25551153
- Shadle, S.C. et al. (2017) DUX4-induced dsRNA and MYC mRNA stabilization activate apoptotic pathways in human cell models of facioscapulohumeral dystrophy PLOS Genetics.
- Block GJ et al. (2013) Wnt/β-catenin signaling suppresses DUX4 expression and prevents apoptosis of FSHD muscle cells. Hum Mol Genet. PMID 23821646
- Teveroni E et al. (2017) Estrogens enhance myoblast differentiation in facioscapulohumeral muscular dystrophy by antagonizing DUX4 activity. J Clin Invest. PMID 28263188
- Shadle, S.C. et al. (2017) DUX4-induced dsRNA and MYC mRNA stabilization activate apoptotic pathways in human cell models of facioscapulohumeral dystrophy Plos Genetics.
- Imamachi N et al. (2012) Up-frameshift protein 1 (UPF1): multitalented entertainer in RNA decay. Drug Discov Ther. PMID 22622014
- Knopp P et al. (2016) DUX4 induces a transcriptome more characteristic of a less-differentiated cell state and inhibits myogenesis. J Cell Sci. PMID 27744317